Organism: Homo sapiens
Source: miRTarBase
Content: experimentally tested microRNA to target interactions; genes are those of the organism named

Repressed targets with strong evidence (7):
- SOX4 (SRY-box transcription factor 4): Luciferase reporter assay, qRT-PCR, Western blot (site ACGUCUCCUUCACUGAAGGGCUA); PMID 19887623
- CDK6 (cyclin dependent kinase 6): qRT-PCR, Western blot (site AGCAAGAGGGGAAGGGCU); PMID 24055727
- TIMELESS (timeless circadian regulator): Luciferase reporter assay, Western blotting, qRT-PCR (site GUAAUUGAAGUUUCCAAGGGCUA); PMID 37550944
- MYC (MYC proto-oncogene, bHLH transcription factor): Immunoblot, Luciferase reporter assay; PMID 26180082
- PPM1D (protein phosphatase, Mg2+/Mn2+ dependent 1D): Luciferase reporter assay, Western blotting, qRT-PCR; PMID 32231727
- CCP110 (centriolar coiled-coil protein 110): Luciferase reporter assay, qRT-PCR, Western blot (site ATGCTTTTTGCCAAAGGGCTT); Luciferase reporter assay, qRT-PCR, Western blot, Immunohistochemistry (site AUUUAGGAGAGAAUAAAGGGCUA, CAUACCAUUUCCAAAAAGGGCUU); PMID 22684256, 26487539
- BCL2L2 (BCL2 like 2): Luciferase reporter assay, qRT-PCR, Western blot; PMID 26935022

Tested and not found to be a functional target (1):
- UBE2F (ubiquitin conjugating enzyme E2 F (putative)): Luciferase reporter assay; PMID 19887623

Weak evidence from CLASH, PMID 23622248 (2):
TUT1, UNG

Weak evidence from HITS-CLIP, PMID 19536157 (5):
SCD5, NLGN2, HOXB8, FAM193A, NPTX2

Weak evidence from HITS-CLIP, PMID 23313552 (7):
PAK2, NUP98, MICB, KMT2A, CLIC4, NHSL2, CRTC3

Weak evidence from HITS-CLIP, PMID 23824327 (26):
ARGFX, B3GNT7, CACFD1, CHCHD7, CSE1L, DDR2, DNAJB5, EPHB2, FBXO44, GAPVD1, GGCX, KCNB1, KLB, KLRD1, KNTC1, MED28, NDUFAF6, OSMR, RGS6, RRAD, SEMA6B, SNX9, THBS2, TRIM27, WNT4,
ZNF442

Weak evidence from HITS-CLIP, PMID 27418678 (1):
- PRKAR2A (protein kinase cAMP-dependent type II regulatory subunit alpha)

Weak evidence from PAR-CLIP, PMID 20371350 (2):
PRRG4, SLC25A12

Weak evidence from PAR-CLIP, PMID 21572407 (7):
H3-5, NPTN, PARP1, SAE1, FAM120AOS, ZNF200, SRP9

Weak evidence from PAR-CLIP, PMID 22100165 (1):
CERKL

Weak evidence from PAR-CLIP, PMID 23446348 (2):
H3-3B, NFIC

Weak evidence from PAR-CLIP, PMID 23592263 (1):
- PITPNA (phosphatidylinositol transfer protein alpha)

Weak evidence from PAR-CLIP, PMID 26701625 (6):
DCUN1D3, PYCR1, ALDOA, LARP1, RSPO1, NUMBL

Weak evidence from PAR-CLIP, PMID 27292025 (4):
DUSP9, E2F5, PDCD4, ZNF648

Weak evidence from qRT-PCR, PMID 26519551 (1):
RASSF1

microRNA: hsa-miR-129-2-3p
